EC 2.4.1.17: glucuronosyltransferase (BRENDA) (part 1 of 18)
Synonyms: 1-naphthol glucuronyltransferase, 1-naphthol-UDP-glucuronosyltransferase, 17-OH steroid UDPGT, 17beta-hydroxysteroid UDP-glucuronosyltransferase, 1A10, 3,4-catechol estrogen specific UDPGTh-2, 3-OH androgenic UDPGT, 3alpha-hydroxysteroid UDP-glucuronosyltransferase, 4-hydroxybiphenyl UDP-glucuronosyltransferase, 4-methylumbelliferone UDP-glucuronosyltransferase, 4-nitrophenol UDP-glucuronosyltransferase, 4-nitrophenol UDP-glucuronyltransferase, 4-nitrophenol UDPGT, bile acid uridine 5'-diphosphoglucuronyltransferase, bilirubin glucuronyltransferase, bilirubin monoglucuronide glucuronyltransferase, bilirubin UDP-glucuronosyltransferase, bilirubin UDPglucuronosyltransferase, bilirubin UDPGT, bilirubin uridine diphosphoglucuronyltransferase, bilirubin-specific UDPGT isozyme 1, bilirubin-specific UDPGT isozyme 2, ciramadol UDP-glucuronyltransferase, DP-glucuronosyltransferase 1A3, EC 2.4.1.107, EC 2.4.1.108, EC 2.4.1.42, EC 2.4.1.59, EC 2.4.1.61, EC 2.4.1.76, EC 2.4.1.77, EC 2.4.1.84, estriol UDP-glucuronosyltransferase, estrone UDP-glucuronosyltransferase, GlcAT-P, GlcAT-S, glucuronosyltransferase, uridine diphospho-, glucuronosyltransferase, uridine diphosphoglucuronate-1,2-diacylglycerol, glucuronosyltransferase, uridine diphosphoglucuronate-4-hydroxybiphenyl, glucuronosyltransferase, uridine diphosphoglucuronate-bilirubin, glucuronosyltransferase, uridine diphosphoglucuronate-estradiol, glucuronosyltransferase, uridine diphosphoglucuronate-estriol, glucuronosyltransferase, uridine diphosphoglucuronate-estriol 16alpha-, glucuronyltransferase, glucuronyltransferase, uridine diphospho-GT, HUG-BR1, HUG-BR2, monUGT1A6, More, morphine glucuronyltransferase, p-hydroxybiphenyl UDP glucuronyltransferase, p-nitrophenol UDP-glucuronosyltransferase, p-nitrophenol UDP-glucuronyltransferase, p-nitrophenylglucuronosyltransferase, p-phenylphenol glucuronyltransferase, phenol-metabolizing UDP-glucuronosyltransferase, phenyl-UDP-glucuronosyltransferase, PNP-UDPGT, UDP glucuronate-estradiol-glucuronosyltransferase, UDP glucuronate-estriol glucuronosyltransferase, UDP glucuronic acid transferase, UDP glucuronosyltransferase, UDP glucuronosyltransferase 1A4, UDP glucuronosyltransferase 2B10, UDP glucuronyltransferase, UDP-glucuronate-4-hydroxybiphenyl glucuronosyltransferase, UDP-glucuronate-bilirubin glucuronyltransferase, UDP-glucuronosyl-transferase 1A1, UDP-glucuronosyltransferase, UDP-glucuronosyltransferase 1A, UDP-glucuronosyltransferase 1A1, UDP-glucuronosyltransferase 1A10, UDP-glucuronosyltransferase 1A3, UDP-glucuronosyltransferase 1A4, UDP-glucuronosyltransferase 1A5, UDP-glucuronosyltransferase 1A6, UDP-glucuronosyltransferase 1A7, UDP-glucuronosyltransferase 1A8, UDP-glucuronosyltransferase 1A9, UDP-glucuronosyltransferase 2A3, UDP-glucuronosyltransferase 2B10, UDP-glucuronosyltransferase 2B15, UDP-glucuronosyltransferase 2B17, UDP-glucuronosyltransferase 2B7, UDP-glucuronosyltransferase-1A10, UDP-glucuronosyltransferases 2B15, UDP-glucuronosyltransferases 2B7, UDP-glucuronyltransferase, UDPGA transferase, UDPGA-glucuronyltransferase, UDPglucuronate beta-D-glucuronosyltransferase, UDPglucuronosyltransferase, UDPGT, UFT1A9, UGT, UGT 1A1, UGT 1A4, UGT 1A6, UGT-1A, UGT-1D, UGT-1F, UGT-1J, UGT1-01, UGT1-03, UGT1-04, UGT1-06, UGT1-10, UGT1-9, UGT1.1, UGT1.10, UGT1.3, UGT1.4, UGT1.6, UGT1.9, UGT1A, UGT1A1, UGT1A10, UGT1A10A, UGT1A10B, UGT1A11, UGT1A2, UGT1A2A, UGT1A3, UGT1A4, UGT1A5, UGT1A5A, UGT1A5B, UGT1A6, UGT1A7, UGT1A8, UGT1A9, UGT1D, UGT1F, UGT1J, UGT2A1, UGT2A2, UGT2A3, UGT2B1, UGT2B10, UGT2B11, UGT2B12, UGT2B15, UGT2B17, UGT2B2, UGT2B28, UGT2B3, UGT2B31, UGT2B39, UGT2B4, UGT2B40, UGT2B41, UGT2B42, UGT2B43, UGT2B44, UGT2B45, UGT2B46, UGT2B7, UGT2B8, uridine 5'-diphospho-glucuronosyltransferase, uridine 5'-diphosphoglucuronyltransferase, uridine diphosphate glucuronosyltransferase, uridine diphosphate glucuronyltransferase, uridine diphosphate-glucuronosyltransferase, uridine diphosphate-glucuronosyltransferase 2 B15, uridine diphosphate-glucuronosyltransferase 2B10, uridine diphosphate-glucuronosyltransferase 2B11, uridine diphosphate-glucuronosyltransferase 2B15, uridine diphosphate-glucuronosyltransferase 2B17, uridine diphosphate-glucuronosyltransferase 2B4, uridine diphosphate-glucuronosyltransferase 2B7, uridine diphosphoglucuronate-bilirubin glucuronosyltransferase, uridine diphosphoglucuronosyltransferase, uridine diphosphoglucuronyltransferase
KEGG pathways: Ascorbate and aldarate metabolism; Biosynthesis of secondary metabolites; Drug metabolism - cytochrome P450; Drug metabolism - other enzymes; Flavone and flavonol biosynthesis; Metabolism of xenobiotics by cytochrome P450; Pentose and glucuronate interconversions; Porphyrin metabolism; Retinol metabolism; Steroid hormone biosynthesis
MetaCyc pathways: L-ascorbate biosynthesis IV (animals, D-glucuronate pathway); heme degradation I; luteolin triglucuronide biosynthesis; melatonin degradation I; nicotine degradation IV; nicotine degradation V; saponin biosynthesis II; serotonin degradation; thyroid hormone metabolism II (via conjugation and/or degradation)
BRENDA pathways: serotonin metabolism

Bock, K.W.; Burchell, B.; Dutton, G.J.; Hänninen, O.; Mulder, G.J.; Owens, I.S.; Siest, G.; Tephly, T.R. UDP-glucuronosyltransferase activities. Guidelines for consistent interim terminology and assay conditions (1983), Biochem. Pharmacol., 32, 953-955.
Organisms: Rattus norvegicus, Rattus norvegicus Wistar
Protein: Wistar strain [Rattus norvegicus, Rattus norvegicus Wistar]
Natural substrates and products: elimination of lipid-soluble endogenous compounds and xenobiotics [Rattus norvegicus, Rattus norvegicus Wistar]
Substrates and products: 1-naphthol + UDP-glucuronate -> naphth-1-yl-beta-D-glucuronide + UDP [Rattus norvegicus, Rattus norvegicus Wistar]; 4-nitrophenol + UDP-glucuronate -> 4-nitrophenyl beta-D-glucuronide + UDP [Rattus norvegicus, Rattus norvegicus Wistar]
Specific activity: assay conditions [Rattus norvegicus]; 0.028 µmol/min/mg (4-nitrophenol as substrate, using Wistar strain liver microsomes) [Rattus norvegicus]
Localisation: microsome [Rattus norvegicus]
Source tissue: liver [Rattus norvegicus]
Names used: EC 2.4.1.107 (formerly) []; EC 2.4.1.108 (formerly) []; EC 2.4.1.42 (formerly) []; EC 2.4.1.59 (formerly) []; EC 2.4.1.61 (formerly) []; EC 2.4.1.76 (formerly) []; EC 2.4.1.77 (formerly) []; EC 2.4.1.84 (formerly) []

Burchell, B. Identification and purification of multiple forms of UDP-glucuronosyltransferase (1981), Rev. Biochem. Toxicol., 3, 1-32.
Organisms: Homo sapiens, Rattus norvegicus
Substrates and products: 1-naphthol + UDP-glucuronate -> naphth-1-yl-beta-D-glucuronide + UDP [Homo sapiens, Rattus norvegicus]; 2-aminophenol + UDPglucuronate -> UDP + (2-aminophenyl)-O-glucuronide [Rattus norvegicus]; 3-hydroxybenzo[a]pyrene + UDPglucuronate -> UDP + 3-hydroxybenzo[a]pyrene-O-glucuronide [Homo sapiens, Rattus norvegicus]; 4-hydroxybiphenyl + UDP-glucuronate -> UDP + 4-hydroxybiphenyl 4-O-beta-D-glucuronide [Homo sapiens, Rattus norvegicus]; 4-nitrophenol + UDP-glucuronate -> 4-nitrophenyl beta-D-glucuronide + UDP [Homo sapiens, Rattus norvegicus]; bilirubin + UDPglucuronate -> bilirubin monoglucuronoside + bilirubin diglucuronoside + UDP [Homo sapiens, Rattus norvegicus]; morphine + UDP-glucuronate -> UDP + morphine 3,6-diglucuronide [Homo sapiens, Rattus norvegicus]; N-hydroxy-2-naphthylamine + UDPglucuronate -> UDP + N-hydroxy-2-naphthylamine-O-glucuronide [Homo sapiens, Rattus norvegicus]; testosterone + UDPglucuronate -> UDP + testosterone O-glucuronide [Rattus norvegicus]
Localisation: microsome [Homo sapiens, Rattus norvegicus]
Source tissue: liver [Homo sapiens, Rattus norvegicus]
Post-translational modification: phospholipoprotein [Homo sapiens, Rattus norvegicus]
Purification: overview procedures [Rattus norvegicus]

Green, M.D.; Falany, C.N.; Kirkpatrick, R.B.; Tephly, T.R. Strain differences in purified rat hepatic 3alpha-hydroxysteroid UDP-glucuronosyltransferase (1985), Biochem. J., 230, 403-409.
Organisms: Rattus norvegicus, Rattus norvegicus Wistar
Protein: Wistar strain [Rattus norvegicus, Rattus norvegicus Wistar]
Substrates and products: 4-nitrophenol + UDP-glucuronate -> 4-nitrophenyl beta-D-glucuronide + UDP [Rattus norvegicus, Rattus norvegicus Wistar]; androsterone + UDPglucuronate -> UDP + androsterone O-glucuronide [Rattus norvegicus, Rattus norvegicus Wistar]; chenodeoxycholic acid + UDP-glucuronate -> UDP + ? [Rattus norvegicus, Rattus norvegicus Wistar]; testosterone + UDPglucuronate -> UDP + testosterone O-glucuronide [Rattus norvegicus, Rattus norvegicus Wistar]
KM: 0.006 mM for androsterone (3alpha-hydroxysteroid UDP-glucuronosyltransferase, Wistar strain) [Rattus norvegicus]; 0.009 mM for androsterone (3alpha-hydroxysteroid UDP-glucuronosyltransferase activity, Sprague-Dawley strain) [Rattus norvegicus]; 0.012 mM for testosterone (17beta-hydroxysteroid UDP-glucuronosyltransferase activity, Wistar strain) [Rattus norvegicus]; 0.013 mM for testosterone (17beta-hydroxysteroid UDP-glucuronosyltransferase activity, Sprague-Dawley strain) [Rattus norvegicus]; 0.02 mM for testosterone (17beta-hydroxysteroid UDP-glucuronosyltransferase activity, Wistar strain) [Rattus norvegicus]; 0.12 mM for androsterone (3alpha-hydroxysteroid UDP-glucuronosyltransferase activity, Wistar strain) [Rattus norvegicus]; 0.3 mM for UDPglucuronate [Rattus norvegicus]; 2 mM for 4-nitrophenol (no difference between Sprague-Dawley and Wistar strains) [Rattus norvegicus]
Specific activity: comparison of activities between different rat strains [Rattus norvegicus]
Localisation: microsome [Rattus norvegicus]
Source tissue: liver [Rattus norvegicus]
Subunits: all values determined by SDS-PAGE [Rattus norvegicus]; x * 50000, 17-beta-hydroxysteroid UDPglucuronosyl transferase activity [Rattus norvegicus]; x * 52000, 3-alpha-hydroxysteroid UDPglucuronosyl transferase activity [Rattus norvegicus]
Molecular weight: 50000 Da (x * 50000, 17-beta-hydroxysteroid UDPglucuronosyl transferase activity) [Rattus norvegicus]; 52000 Da (x * 52000, 3-alpha-hydroxysteroid UDPglucuronosyl transferase activity) [Rattus norvegicus]

Bock, K.W.; Josting, D.; Lilienblum, W.; Pfeil, H. Purification of rat-liver microsomal UDP-glucuronyltransferase. Separation of two enzyme forms inducible by 3-methylcholanthrene or phenobarbital (1979), Eur. J. Biochem., 98, 19-26.
Organisms: Rattus norvegicus, Rattus norvegicus Wistar
Protein: Wistar strain [Rattus norvegicus, Rattus norvegicus Wistar]
Substrates and products: 1-naphthol + UDP-glucuronate -> naphth-1-yl-beta-D-glucuronide + UDP [Rattus norvegicus, Rattus norvegicus Wistar]; 3-hydroxybenzo[a]pyrene + UDPglucuronate -> UDP + 3-hydroxybenzo[a]pyrene-O-glucuronide [Rattus norvegicus]; 4-hydroxybiphenyl + UDP-glucuronate -> UDP + 4-hydroxybiphenyl 4-O-beta-D-glucuronide [Rattus norvegicus]; 4-nitrophenol + UDP-glucuronate -> 4-nitrophenyl beta-D-glucuronide + UDP [Rattus norvegicus, Rattus norvegicus Wistar]; estrone + UDPglucuronate -> UDP + estrone 3-O-glucuronide [Rattus norvegicus]; specificity not influenced by lysophosphatidylcholine [Rattus norvegicus, Rattus norvegicus Wistar]; morphine + UDP-glucuronate -> UDP + morphine 3,6-diglucuronide [Rattus norvegicus, Rattus norvegicus Wistar]; N-hydroxy-2-naphthylamine + UDPglucuronate -> UDP + N-hydroxy-2-naphthylamine-O-glucuronide [Rattus norvegicus, Rattus norvegicus Wistar]; testosterone + UDPglucuronate -> UDP + testosterone O-glucuronide [Rattus norvegicus]; UDP-alpha-D-glucuronate + chloramphenicol -> UDP + chloramphenicol beta-D-glucuronide [Rattus norvegicus]
Metals and ions: Mg2+ (2fold activation of purified enzyme) [Rattus norvegicus]; Mg2+ (as MgCl2: 5 mM, activation) [Rattus norvegicus]
Activators (+): 3-methylcholanthrene (several-fold activity enhanced of 1-naphthol, 4-nitrophenol, N-hydroxy-2-naphtylamine and 3-hydroxy benzo[a]pyrene) [Rattus norvegicus]; lysophosphatidylcholine (slight stimulation of highly purified preparations) [Rattus norvegicus]; Phenobarbital (stimulates action against 4-hydroxybiphenyl, chloramphenicol and bilirubin) [Rattus norvegicus]; UDP-N-acetylglucosamine (no effect on the purified enzyme) [Rattus norvegicus]; UDP-N-acetylglucosamine (physiological activator of UDPGT in the latent membrane-bond state of the enzyme without effect on the purified enzyme) [Rattus norvegicus]
Inhibitors (-): UDP [Rattus norvegicus]; UDPgalacturonic acid (slight effect) [Rattus norvegicus]; UDPglucose (slight effect) [Rattus norvegicus]
Specific activity: comparison of activities between differentially inducible forms [Rattus norvegicus]; 0.67 µmol/min/mg (morphine as substrate, Wistar strain treated with phenobarbital) [Rattus norvegicus]; 5.35 µmol/min/mg (1-naphthol as substrate, Wistar strain treated with phenobarbital) [Rattus norvegicus]; 6.06 µmol/min/mg (1-naphthol as substrate, Wistar strain treated with 3-methylcholanthrene) [Rattus norvegicus]
Localisation: microsome [Rattus norvegicus]
Source tissue: adrenal gland [Rattus norvegicus]; kidney [Rattus norvegicus]; liver [Rattus norvegicus]; lung [Rattus norvegicus]; skin [Rattus norvegicus]; small intestine [Rattus norvegicus]; spleen [Rattus norvegicus]
Subunits: x * 56000, phenobarbital-inducible isozyme [Rattus norvegicus]; additional values for rat isozymes ranging from 51000 to 59000 [Rattus norvegicus]; x * 54000, methylcholanthrene-inducible isozyme [Rattus norvegicus]; all values determined by SDS-PAGE [Rattus norvegicus]
Molecular weight: 54000 Da (1-naphthol-UDPGT by SDS-PAGE) [Rattus norvegicus]; 56000 Da (x * 56000, phenobarbital-inducible isozyme) [Rattus norvegicus]
Thermal stability: -20 °C (rapid loss of activity) [Rattus norvegicus]
Storage: 0-4°C, 0.1 mg/ml lysophosphatidylcholine, 1 mM EDTA, 11% loss of activity in 6 days, 20% loss of activity in 12 days [Rattus norvegicus]
Purification: purification of two isozymes inducibles by 3-methylcholanthrene or phenobarbital using sodium cholate solubilization, chromatography on Bio Gel A 1.5 m, DEAE-cellulose and UDP-hexanolamine Sepharose 4B [Rattus norvegicus]

Jansen, P.L.M. The enzyme-catalyzed formation of bilirubin diglucurionide by a solubilized preparation from cat liver microsomes (1974), Biochim. Biophys. Acta, 338, 170-182.
Organisms: Felis catus
Substrates and products: bilirubin + UDPglucuronate -> bilirubin monoglucuronoside + bilirubin diglucuronoside + UDP
KM: 0.36 mM for UDPglucuronate (0.017 mM bilirubin monoglucuronide added, at pH 6.5); 0.44 mM for UDPglucuronate (0.016 mM bilirubin monoglucuronide added, at pH 8.1)
Localisation: microsome
Source tissue: liver
pH optimum: 6.5 (conversion of bilirubin monoglucuronide to bilirubin diglucuronide, second optimum at pH 8.1); 8-8.8 (glucuronidation of bilirubin); 8.1 (conversion of bilirubin monoglucuronide to bilirubin diglucuronide, second optimum at pH 6.5)

Crawford, J.M.; Ransil, B.J.; Narciso, J.P.; Gollan, J.L. Hepatic microsomal bilirubin UDP-glucuronosyltransferase. The kinetics of bilirubin mono- and diglucuronide synthesis (1992), J. Biol. Chem., 267, 16943-16950.
Organisms: Rattus norvegicus
Protein: Sprague-Dawley rat
Natural substrates and products: bilirubin + UDPglucuronate -> UDP + bilirubin O-glucuronide (physiological elimination of bilirubin)
Substrates and products: bilirubin + UDPglucuronate -> bilirubin monoglucuronoside + bilirubin diglucuronoside + UDP; bilirubin monoglucuronide + UDPglucuronate -> bilirubin diglucuronide + UDP
Inhibitors (-): bilirubin diglucuronides (competitive inhibitors); bilirubin monoglucuronides (competitive inhibitors)
KM: 0.0137 mM for bilirubin (conversion to bilirubin monoglucuronide); 0.0193 mM for bilirubin (conversion to bilirubin diglucuronide)
Localisation: endoplasmic reticulum membrane; microsome
Source tissue: liver

Said, M.; Noort, D.; Magdalou, J.; Ziegler, J.C.; van der Marel, G.A.; van Boom, J.H.; Mulder, G.J.; Siest, G. Selective and potent inhibition of different hepatic UDP-glucuronosyltransferase activities by omega,omega,omega-triphenylalcohols and UDP derivatives (1992), Biochem. Biophys. Res. Commun., 187, 140-145.
Organisms: Rattus norvegicus, Rattus norvegicus Wistar
Protein: Wistar strain [Rattus norvegicus, Rattus norvegicus Wistar]
Substrates and products: 1-naphthol + UDP-glucuronate -> naphth-1-yl-beta-D-glucuronide + UDP [Rattus norvegicus, Rattus norvegicus Wistar]
Inhibitors (-): 7,7,7-triphenylheptyl-UDP [Rattus norvegicus]; omega,omega,omega-triphenylalkyl-UDP derivatives (e.g. 7,7,7-triphenylheptyl-UDP) [Rattus norvegicus]
Ki: 0.03 mM for 7,7,7-triphenylheptyl-UDP (apparent Ki for the inhibition of 1-naphthol glucuronidation) [Rattus norvegicus]
Localisation: microsome [Rattus norvegicus]
Source tissue: liver [Rattus norvegicus]

Clarke, D.J.; George, S.G.; Burchell, B. Multiplicity of UDP-glucuronosyltransferases in fish. Purification and characterization of a phenol UDP-glucuronosyltransferase from the liver of a marine teleost, Pleuronectes platessa (1992), Biochem. J., 284, 417-423.
Organisms: Pleuronectes platessa
Protein: plaice
Substrates and products: 1-naphthol + UDP-glucuronate -> naphth-1-yl-beta-D-glucuronide + UDP; 4-nitrophenol + UDP-glucuronate -> 4-nitrophenyl beta-D-glucuronide + UDP; bilirubin + UDPglucuronate -> bilirubin monoglucuronoside + bilirubin diglucuronoside + UDP (no activity)
Metals and ions: Mg2+ (30 mM, activation)
Activators (+): phosphatidylcholine (required by purified preparations for optimal activity)
Localisation: microsome
Source tissue: liver
Subunits: x * 52000-57000; all values determined by SDS-PAGE
pH optimum: 7 (1-naphthol as substrate)
Temperature optimum: 37 °C
Purification: ammonium sulfate fractionation and affinity chromatography with UDP-hexanolamine Sepharose, several isoforms are isolated

Clarke, D.J.; Keen, J.N.; Burchell, B. Isolation and characterisation of a new hepatic bilirubin UDP-glucuronosyltransferase. Absence from Gunn rat liver (1992), FEBS Lett., 299, 183-186.
Organisms: Rattus norvegicus, Rattus norvegicus Gunn, Rattus norvegicus Wistar
Protein: Wistar strain; bilirubin UDP-glucuronosyltransferase not in Gunn strain [Rattus norvegicus]; bilirubin UDP-glucuronosyltransferase not in Gunn strain [Rattus norvegicus Gunn]; Wistar strain [Rattus norvegicus Wistar]
Substrates and products: 7,7,7-triphenylheptanoic acid + UDPglucuronate -> UDP + 7,7,7-triphenylheptanoic acid glucuronide [Rattus norvegicus, Rattus norvegicus Gunn, Rattus norvegicus Wistar]; bilirubin + UDPglucuronate -> bilirubin monoglucuronoside + bilirubin diglucuronoside + UDP (Gunn strain liver enzyme inactive) [Rattus norvegicus, Rattus norvegicus Gunn, Rattus norvegicus Wistar]
Specific activity: 0.075 µmol/min/mg (7,7,7-triphenylheptanoic acid as substrate) [Rattus norvegicus]; 0.142 µmol/min/mg (bilirubin as substrate, non-treated Wistar strain) [Rattus norvegicus]
Localisation: microsome [Rattus norvegicus]
Source tissue: liver [Rattus norvegicus]
Post-translational modification: glycoprotein (N-glycosylated) [Rattus norvegicus]
Subunits: bilirubin UDP-glucuronosyltransferase [Rattus norvegicus]; all values determined by SDS-PAGE [Rattus norvegicus]

Yokota, H.; Fukuda, T.; Yuasa, A. Differential effects of phospholipids on two similar forms of UDP-glucuronyltransferase purified from rat liver and kidney microsomes (1991), J. Biochem., 110, 50-53.
Organisms: Rattus norvegicus
Substrates and products: 1-naphthol + UDP-glucuronate -> naphth-1-yl-beta-D-glucuronide + UDP; 4-methylumbelliferone + UDP-glucuronate -> UDP + 4-methylumbelliferyl-7-O-beta-D-glucuronide; 4-nitrophenol + UDP-glucuronate -> 4-nitrophenyl beta-D-glucuronide + UDP
Activators (+): dilauroylphosphatidylcholine (activity towards 4-methylumbelliferone: increased liver enzyme activity); lysophosphatidylcholine (activation)
Inhibitors (-): dilauroylphosphatidylcholine (activity towards 4-methylumbelliferone: decreased kidney enzyme activity)
Localisation: microsome
Source tissue: kidney; liver

Rotenberg, M.; Zakim, D. Effects of cholesterol on the function and thermotropic properties of pure UDP-glucuronosyltransferase (1991), J. Biol. Chem., 266, 4159-4161.
Organisms: Sus scrofa
Protein: pig
Substrates and products: 4-nitrophenol + UDP-glucuronate -> 4-nitrophenyl beta-D-glucuronide + UDP
Localisation: microsome
Source tissue: liver
Thermal stability: 35 °C (reversible change from active to inactive form, this transition temperature is lowered by cholesterol in phosphatidylcholine bilayers); 44 °C (irreversible inactivation, stabilization by cholesterol in phosphatidylcholine bilayers)

Noort, D.; Coughtrie, M.W.H.; Burchell, B.; van der Marel, G.A.; van Boom, J.H.; van der Gen, A.; Mulder, G.J. Inhibition of UDP-glucuronosyltransferase activity by possible transition-state analogues in rat-liver microsomes (1990), Eur. J. Biochem., 188, 309-312.
Organisms: Rattus norvegicus, Rattus norvegicus Wistar
Protein: Wistar strain [Rattus norvegicus, Rattus norvegicus Wistar]
Substrates and products: 1-naphthol + UDP-glucuronate -> naphth-1-yl-beta-D-glucuronide + UDP [Rattus norvegicus, Rattus norvegicus Wistar]; 4-nitrophenol + UDP-glucuronate -> 4-nitrophenyl beta-D-glucuronide + UDP [Rattus norvegicus, Rattus norvegicus Wistar]; bilirubin + UDPglucuronate -> bilirubin monoglucuronoside + bilirubin diglucuronoside + UDP [Rattus norvegicus, Rattus norvegicus Wistar]; testosterone + UDPglucuronate -> UDP + testosterone O-glucuronide [Rattus norvegicus, Rattus norvegicus Wistar]
Inhibitors (-): 2,2,2-(Triphenyl)ethyl-UDP [Rattus norvegicus]; 2,5-Dichlorophenyl-UDP [Rattus norvegicus]; 2,6-Dimethoxyphenyl-UDP [Rattus norvegicus]; 2-(1-Naphthyl)ethyl-UDP [Rattus norvegicus]; 2-(1-Naphthyl)ethyl-UMP [Rattus norvegicus]; 2-(2-Naphthyl)ethyl-UDP [Rattus norvegicus]; 2-(2-Naphthyl)ethyl-UMP [Rattus norvegicus]; 2-(4-Bromophenyl)ethyl-UDP [Rattus norvegicus]; 2-(4-Bromophenyl)ethyl-UMP [Rattus norvegicus]; 2-(4-Nitrophenyl)ethyl-UDP [Rattus norvegicus]; 2-Bromophenyl-UDP [Rattus norvegicus]; 2-Chlorophenyl-UDP [Rattus norvegicus]; 3-Methyl-2-nitrobenzyl-UDP [Rattus norvegicus]; 4-Bromophenyl-UDP [Rattus norvegicus]; 4-Chlorophenyl-UDP [Rattus norvegicus]; 4-Iodophenyl-UDP [Rattus norvegicus]; 4-Isopropylphenyl-UDP [Rattus norvegicus]; 4-tert-Butylphenyl-UDP [Rattus norvegicus]
Localisation: microsome [Rattus norvegicus]
Source tissue: liver [Rattus norvegicus]

Haumont, M.; Magdalou, J.; Lafaurie, C.; Ziegler, J.M.; Siest, G.; Colin, J.N. Phenobarbital inducible UDP-glucuronosyltransferase is responsible for glucuronidation of 3-azido-3-deoxythymidine: characterization of the enzyme in human and rat liver microsomes (1990), Arch. Biochem. Biophys., 281, 264-270.
Organisms: Homo sapiens, Macaca mulatta, Rattus norvegicus, Rattus norvegicus Gunn, Rattus norvegicus Wistar
Protein: rhesus monkey [Macaca mulatta]; Wistar strain; Gunn strain [Rattus norvegicus]; Gunn strain [Rattus norvegicus Gunn]; Wistar strain [Rattus norvegicus Wistar]
Substrates and products: 3'-azido-3'-deoxythymidine + UDP-alpha-D-glucuronate -> 3'-azido-3'-deoxythymidine 5'-O-glucuronide + UDP [Macaca mulatta]; 3'-azido-3'-deoxythymidine + UDPglucuronate -> 3'-azido-3'-deoxythymidine 5'-O-glucuronide + UDP [Homo sapiens, Rattus norvegicus, Rattus norvegicus Gunn, Rattus norvegicus Wistar]
Inhibitors (-): p-[di-n-Propylsulfamoyl]benzoic acid (i.e. probenecid) [Homo sapiens, Rattus norvegicus]
KM: 11.6 mM for 3'-azido-3'-deoxythymidine [Macaca mulatta]; 13.4 mM for 3'-azido-3'-deoxythymidine [Homo sapiens]
Specific activity: kidney microsomes show a lower activity than liver microsomes for glucuronidation of 3'-azido-3'-deoxythymidine [Homo sapiens]
Localisation: microsome [Homo sapiens, Rattus norvegicus]
Source tissue: kidney [Homo sapiens, Rattus norvegicus]; liver [Homo sapiens, Rattus norvegicus, Macaca mulatta]

Dannenberg, A.; Wong, T.; Zakim, D. Effect of brief treatment at alkaline pH on the properties of UDP-glucuronosyltransferase (1990), Arch. Biochem. Biophys., 277, 312-317.
Organisms: Sus scrofa
Protein: pig
Substrates and products: 4-nitrophenol + UDP-glucuronate -> 4-nitrophenyl beta-D-glucuronide + UDP
Metals and ions: alkaline pretreatment of microsomes increases activity
Localisation: microsome
Source tissue: liver
pH stability: 11.1 (unstable above)

Coffman, B.L.; Tephly, T.R.; Irshaid, Y.M.; Green, M.D.; Smith, C.; Jackson, M.R.; Wooster, R.; Burchell, B. Characterization and primary sequence of a human hepatic microsomal estriol UDPglucuronosyltransferase (1990), Arch. Biochem. Biophys., 281, 170-175.
Organisms: Homo sapiens
Substrates and products: 4-methylumbelliferone + UDP-glucuronate -> UDP + 4-methylumbelliferyl-7-O-beta-D-glucuronide; alpha-naphthylamine + UDPglucuronate -> UDP + ?; estriol + UDPglucuronate -> UDP + estriol-16 alpha-glucuronide
Localisation: microsome
Source tissue: liver
Subunits: all values determined by SDS-PAGE; x * 58500, deduced from cDNA sequence, higher value than that obtained from SDS-PAGE electrophoresis
Molecular weight: 58500 Da (x * 58500, deduced from cDNA sequence, higher value than that obtained from SDS-PAGE electrophoresis)
Cloning: estriol UDPGT, isozyme with pI 7.4

Vanstapel, F.; Hammaker, L.; Pua, K.; Blanckaert, N. Properties of membrane-bound bilirubin UDP-glucuronyltransferase in rough and smooth endoplasmic reticulum and in the nuclear envelope from rat liver (1989), Biochem. J., 259, 659-663.
Organisms: Rattus norvegicus, Rattus norvegicus R/A Pfd
Protein: R/A Pfd strain [Rattus norvegicus, Rattus norvegicus R/A Pfd]
Substrates and products: bilirubin + UDPglucuronate -> bilirubin monoglucuronoside + bilirubin diglucuronoside + UDP [Rattus norvegicus, Rattus norvegicus R/A Pfd]
Activators (+): UDP-N-acetylglucosamine (presumed physiological activator) [Rattus norvegicus]
Localisation: microsome [Rattus norvegicus]
Source tissue: liver [Rattus norvegicus]

Fournel-Gigleux, S.; Shepherd, S.R.P.; Carre, M.C.; Burchell, B.; Siest, G.; Caubere, P. Novel inhibitors and substrates of bilirubin: UDP-glucuronosyltransferase. Arylalkylcarboxylic acids (1989), Eur. J. Biochem., 183, 653-659.
Organisms: Rattus norvegicus, Rattus norvegicus Gunn, Rattus norvegicus Wistar
Protein: Wistar strain; Gunn strain [Rattus norvegicus]; Gunn strain [Rattus norvegicus Gunn]; Wistar strain [Rattus norvegicus Wistar]
Substrates and products: bilirubin + UDPglucuronate -> bilirubin monoglucuronoside + bilirubin diglucuronoside + UDP [Rattus norvegicus, Rattus norvegicus Gunn, Rattus norvegicus Wistar]
Inhibitors (-): 3,3,3-Triphenylpropionic acid (competitive to bilirubin) [Rattus norvegicus]; 4,4,4-Triphenylbutanoic acid (competitive to bilirubin) [Rattus norvegicus]; 5,5,5-Triphenylpentanoic acid (competitive to bilirubin) [Rattus norvegicus]; 6,6,6-Triphenylhexanoic acid (competitive to bilirubin) [Rattus norvegicus]; 7,7,7-Triphenylheptanoic acid (competitive to bilirubin) [Rattus norvegicus]; 8,8,8-Triphenyloctanoic acid (competitive to bilirubin) [Rattus norvegicus]; 9,9,9-Triphenylnonanoic acid (non-competitive to bilirubin) [Rattus norvegicus]; Triphenylacetic acid (competitive to bilirubin) [Rattus norvegicus]
Localisation: microsome [Rattus norvegicus]
Source tissue: liver [Rattus norvegicus]

Yokota, H.; Ohgiya, N.; Ishihara, G.; Ohta, K.; Yuasa, A. Purification and properties of UDP-glucuronyltransferase from kidney microsomes of beta-naphthoflavone-treated rat (1989), J. Biochem., 106, 248-252.
Organisms: Rattus norvegicus, Rattus norvegicus Wistar
Protein: Wistar strain [Rattus norvegicus, Rattus norvegicus Wistar]
Substrates and products: 1-naphthol + UDP-glucuronate -> naphth-1-yl-beta-D-glucuronide + UDP [Rattus norvegicus, Rattus norvegicus Wistar]; 4-hydroxybiphenyl + UDP-glucuronate -> UDP + 4-hydroxybiphenyl 4-O-beta-D-glucuronide (very low activity) [Rattus norvegicus, Rattus norvegicus Wistar]; 4-methylumbelliferone + UDP-glucuronate -> UDP + 4-methylumbelliferyl-7-O-beta-D-glucuronide [Rattus norvegicus, Rattus norvegicus Wistar]; 4-nitrophenol + UDP-glucuronate -> 4-nitrophenyl beta-D-glucuronide + UDP [Rattus norvegicus, Rattus norvegicus Wistar]; bilirubin + UDPglucuronate -> bilirubin monoglucuronoside + bilirubin diglucuronoside + UDP (very low activity) [Rattus norvegicus, Rattus norvegicus Wistar]; UDP-alpha-D-glucuronate + chloramphenicol -> UDP + chloramphenicol beta-D-glucuronide (very low activity) [Rattus norvegicus]
Activators (+): cholate (activation) [Rattus norvegicus]; phosphatidylcholine (required by purified preparations for optimal activity) [Rattus norvegicus]
Localisation: microsome [Rattus norvegicus]
Source tissue: kidney [Rattus norvegicus]
Post-translational modification: glycoprotein (mannose-type oligosaccharide chains) [Rattus norvegicus]
Subunits: isozymes GT-1 and GT-2, identical subunit weights, but different N-terminal amino acid sequences [Rattus norvegicus]; all values determined by SDS-PAGE [Rattus norvegicus]; deglycosylated isozymes GT-1 and GT-2 [Rattus norvegicus]

Hutabarat, R.M.; Yost, G.S. Purification and characterization of an ethanol-induced UDP-glucuronosyltransferase (1989), Arch. Biochem. Biophys., 273, 16-25.
Organisms: Oryctolagus cuniculus
Protein: rabbit
Substrates and products: 1-naphthol + UDP-glucuronate -> naphth-1-yl-beta-D-glucuronide + UDP
KM: 0.0036 mM for UDPglucuronic acid (1.5 mM morphine added, ethanol-induced enzyme); 0.0054 mM for UDPglucuronic acid (1.5 mM morphine added, non-induced enzyme); 0.0065 mM for UDPglucuronic acid (0.75 mM 1-naphthol added, ethanol-induced enzyme); 0.0084 mM for UDPglucuronic acid (0.76 mM 1-naphthol added, non-induced enzyme)
Localisation: microsome
Source tissue: liver
pH optimum: 7.6 (1-naphthol as substrate)

Dannenberg, A.; Rotenberg, M.; Zakim, D. Regulation of UDP-glucuronosyltransferase by lipid-protein interactions. Comparison of the thermotropic properties of pure reconstituted enzyme with microsomal enzyme (1989), J. Biol. Chem., 264, 238-242.
Organisms: Sus scrofa
Protein: pig
Substrates and products: 4-nitrophenol + UDP-glucuronate -> 4-nitrophenyl beta-D-glucuronide + UDP
KM: effect of temperature
Localisation: microsome
Source tissue: liver

Yokota, H.; Yuasa, A.; Sato, R. Purification and properties of a form of UDP-glucuronyltransferase from liver microsomes of 3-methylcholanthrene-treated rats (1988), J. Biochem., 104, 531-536.
Organisms: Rattus norvegicus, Rattus norvegicus Wistar
Protein: Wistar strain [Rattus norvegicus, Rattus norvegicus Wistar]
Substrates and products: 1-naphthol + UDP-glucuronate -> naphth-1-yl-beta-D-glucuronide + UDP [Rattus norvegicus, Rattus norvegicus Wistar]; 2-methoxy-4-(2-propenyl)phenol + UDPglucuronate -> UDP + 2-methoxy-4-(2-propenyl)phenylglucuronide (i.e. eugenol) [Rattus norvegicus]; 4-hydroxybiphenyl + UDP-glucuronate -> UDP + 4-hydroxybiphenyl 4-O-beta-D-glucuronide [Rattus norvegicus, Rattus norvegicus Wistar]; 4-nitrophenol + UDP-glucuronate -> 4-nitrophenyl beta-D-glucuronide + UDP [Rattus norvegicus, Rattus norvegicus Wistar]; bilirubin + UDPglucuronate -> bilirubin monoglucuronoside + bilirubin diglucuronoside + UDP (no activity) [Rattus norvegicus, Rattus norvegicus Wistar]; serotonin + UDPglucuronate -> tryptamine 5-O-beta-D-glucuronide + UDP [Rattus norvegicus]; testosterone + UDPglucuronate -> UDP + testosterone O-glucuronide (no activity) [Rattus norvegicus, Rattus norvegicus Wistar]
Activators (+): phosphatidylcholine (required by purified preparations for optimal activity) [Rattus norvegicus]
Specific activity: 0.092 µmol/min/mg (4-hydroxybiphenyl as substrate, enzyme induced by 3-methylcholanthrene) [Rattus norvegicus]; 1.7 µmol/min/mg (5-hydroxytryptamine, enzyme induced by 3-methylcholanthrene) [Rattus norvegicus]; 1.8 µmol/min/mg (eugenol as substrate, enzyme induced by 3-methylcholanthrene) [Rattus norvegicus]; 4 µmol/min/mg (1-naphthol as substrate, Wistar strain treated with 3-methylcholanthrene) [Rattus norvegicus]; 5 µmol/min/mg (4-nitrophenol as substrate, Wistar strain treated with 3-methylcholanthrene) [Rattus norvegicus]
Localisation: microsome [Rattus norvegicus]
Source tissue: liver [Rattus norvegicus]
Post-translational modification: glycoprotein (mannose-type oligosaccharide chains) [Rattus norvegicus]
Subunits: all values determined by SDS-PAGE [Rattus norvegicus]